Curated lipid reactions of one Mus musculus enzyme (SwissLipids):

1. 1 H2O + 1 1-O-(1Z-octadecenyl)-sn-glycero-3-phospho-(N-hexadecanoyl)-ethanolamine => 1 N-hexadecanoyl ethanolamine + 1 H+ + 1 1-(1Z-octadecenyl)-sn-glycero-3-phosphate (RHEA:53185)
2. 1 H2O + 1 1-(1Z-octadecenyl)-sn-glycero-3-phospho-(N-9Z-octadecenoyl)-ethanolamine => 1 H+ + 1 N-(9Z-octadecenoyl) ethanolamine + 1 1-(1Z-octadecenyl)-sn-glycero-3-phosphate (RHEA:53189)
3. 1 H2O + 1 1-(1Z-octadecenyl)-sn-glycero-3-phospho-(N-5Z,8Z,11Z,14Z-eicosatetraenoyl)-ethanolamine => 1 anandamide + 1 H+ + 1 1-(1Z-octadecenyl)-sn-glycero-3-phosphate (RHEA:53193)
4. 1-hexadecanoyl-sn-glycero-3-phospho-(N-hexadecanoyl)-ethanolamine + H2O => N-hexadecanoyl ethanolamine + 1-hexadecanoyl-sn-glycero-3-phosphate + H+ (RHEA:45593)
5. 1 1-(9Z-octadecenoyl)-sn-glycero-3-phospho-(N-hexadecanoyl)-ethanolamine + 1 H2O => 1 N-hexadecanoyl ethanolamine + 1 H+ + 1 1-(9Z-octadecenoyl)-sn-glycero-3-phosphate (RHEA:53169)
6. 1 1-hexadecanoyl-sn-glycero-3-phosphoethanolamine + 1 H2O => 1 H+ + 1 1-hexadecanoyl-sn-glycero-3-phosphate + 1 ethanolamine (RHEA:53173)
7. 1-hexadecanoyl-sn-glycero-3-phosphocholine + H2O => 1-hexadecanoyl-sn-glycero-3-phosphate + choline + H+ (RHEA:38976)
8. 1-(9Z-octadecenoyl)-sn-glycero-3-phosphocholine + H2O => choline + H+ + 1-(9Z-octadecenoyl)-sn-glycero-3-phosphate (RHEA:38916)
9. H2O + 1-O-hexadecyl-sn-glycero-3-phosphocholine => choline + 1-O-hexadecyl-sn-glycero-3-phosphate + H+ (RHEA:41144)
10. H2O + N-hexadecanoyl-sn-glycero-3-phosphoethanolamine => H+ + N-hexadecanoyl ethanolamine + sn-glycerol 3-phosphate (RHEA:45437)
11. 1 H2O + 1 1-(9Z-octadecenoyl)-sn-glycero-3-phospho-(N-(9Z-octadecenoyl))-ethanolamine => 1 1-(9Z-octadecenoyl)-sn-glycero-3-phosphate + 1 H+ + 1 N-(9Z-octadecenoyl) ethanolamine (RHEA:56461)
12. 1-(9Z-octadecenoyl)-sn-glycero-3-phospho-(N-(5Z,8Z,11Z,14Z-eicosatetraenoyl))-ethanolamine + H2O => 1-(9Z-octadecenoyl)-sn-glycero-3-phosphate + H+ + anandamide (RHEA:45545)

This is Gdpd1 (Lysophospholipase D GDPD1, Q9CRY7), Mus musculus.